Organism: Yersinia pestis bv. Antiqua (strain Nepal516)

Sub-pathway: precorrin-2 from uroporphyrinogen III
Step 1 of 1: Siroheme synthase 1, gene cysG1 (YPN_0726), UniProt Q1CLS2, EC 2.1.1.107, 1.3.1.76, 4.99.1.4
  uroporphyrinogen III + 2 S-adenosyl-L-methionine = precorrin-2 + 2 S-adenosyl-L-homocysteine + H(+) [RHEA:32459]
  precorrin-2 + NAD(+) = sirohydrochlorin + NADH + 2 H(+) [RHEA:15613]
  siroheme + 2 H(+) = sirohydrochlorin + Fe(2+) [RHEA:24360]
  Function: Multifunctional enzyme that catalyzes the SAM-dependent methylations of uroporphyrinogen III at position C-2 and C-7 to form precorrin-2 via precorrin-1. Then it catalyzes the NAD-dependent ring dehydrogenation of precorrin-2 to yield sirohydrochlorin. Finally, it catalyzes the ferrochelation of sirohydrochlorin to yield siroheme.
  Evidence for the pathway: by sequence model
Step 1 of 1: Siroheme synthase 2, gene cysG2 (YPN_3907), UniProt Q1CCP6, EC 2.1.1.107, 1.3.1.76, 4.99.1.4
  uroporphyrinogen III + 2 S-adenosyl-L-methionine = precorrin-2 + 2 S-adenosyl-L-homocysteine + H(+) [RHEA:32459]
  precorrin-2 + NAD(+) = sirohydrochlorin + NADH + 2 H(+) [RHEA:15613]
  siroheme + 2 H(+) = sirohydrochlorin + Fe(2+) [RHEA:24360]
  Function: Multifunctional enzyme that catalyzes the SAM-dependent methylations of uroporphyrinogen III at position C-2 and C-7 to form precorrin-2 via precorrin-1. Then it catalyzes the NAD-dependent ring dehydrogenation of precorrin-2 to yield sirohydrochlorin. Finally, it catalyzes the ferrochelation of sirohydrochlorin to yield siroheme.
  Evidence for the pathway: by sequence model

Sub-pathway: sirohydrochlorin from precorrin-2
Step 1 of 1: Siroheme synthase 1, gene cysG1 (YPN_0726), UniProt Q1CLS2, EC 2.1.1.107, 1.3.1.76, 4.99.1.4
  uroporphyrinogen III + 2 S-adenosyl-L-methionine = precorrin-2 + 2 S-adenosyl-L-homocysteine + H(+) [RHEA:32459]
  precorrin-2 + NAD(+) = sirohydrochlorin + NADH + 2 H(+) [RHEA:15613]
  siroheme + 2 H(+) = sirohydrochlorin + Fe(2+) [RHEA:24360]
  Function: Multifunctional enzyme that catalyzes the SAM-dependent methylations of uroporphyrinogen III at position C-2 and C-7 to form precorrin-2 via precorrin-1. Then it catalyzes the NAD-dependent ring dehydrogenation of precorrin-2 to yield sirohydrochlorin. Finally, it catalyzes the ferrochelation of sirohydrochlorin to yield siroheme.
  Evidence for the pathway: by sequence model
Step 1 of 1: Siroheme synthase 2, gene cysG2 (YPN_3907), UniProt Q1CCP6, EC 2.1.1.107, 1.3.1.76, 4.99.1.4
  uroporphyrinogen III + 2 S-adenosyl-L-methionine = precorrin-2 + 2 S-adenosyl-L-homocysteine + H(+) [RHEA:32459]
  precorrin-2 + NAD(+) = sirohydrochlorin + NADH + 2 H(+) [RHEA:15613]
  siroheme + 2 H(+) = sirohydrochlorin + Fe(2+) [RHEA:24360]
  Evidence for the pathway: by sequence model

Pathway: adenosylcobalamin biosynthesis (cofactor biosynthesis) in Yersinia pestis bv. Antiqua (strain Nepal516).
